4,7-phenanthroline
Xenopus laevis, Comparative Toxicogenomics Database, MeSH C053487

4,7-phenanthroline results in decreased expression of protein:
- GSR (PMID 17091503)
